3-dehydroquinate synthase (gene AROB, UniProt C0MC29, HMDBP12902); also called DHQS

Organism: Streptococcus equi subsp. equi 4047
EC: 4.2.3.4
Specific function: Catalyzes the conversion of 3-deoxy-D-arabino-heptulosonate 7-phosphate (DAHP) to dehydroquinate (DHQ).
Domains: DHQ_synthase (PF01761)

Pathways
Biosynthesis of amino acids (map01230); Biosynthesis of secondary metabolites (map01110); chorismate biosynthesis; Phenylalanine, tyrosine and tryptophan biosynthesis (map00400)

Associated metabolites
D-Erythrose

Gene Ontology
Biological process: cellular amino acid biosynthetic process; aromatic amino acid family biosynthetic process; chorismate biosynthetic process
Cellular component: cytoplasm
Molecular function: nucleotide binding; metal ion binding; 3-dehydroquinate synthase activity

References
PMID 19325880